Curated chemical-gene interactions, Comparative Toxicogenomics Database
Organism: Gallus gallus

The compound affects the expression of mRNA:
- COMT, CYP3A37 (PMID 38238931)

The compound affects the activity of protein:
- CYP3A (PMID 38238931)

The compound affects the expression of protein:
- CYP3A4 (PMID 38238931)

Interactions in context:
- the compound affects the expression of and results in decreased activity of COMT protein (PMID 38238931)

Effects on cell and tissue processes:
- the compound results in increased cell death, in Embryonic Structures, Testis, Spermatogonia, Cells, Cultured (PMID 20035111)
- Quercetin inhibits the reaction [the compound results in increased cell death], in Embryonic Structures, Testis, Spermatogonia, Cells, Cultured (PMID 20035111)
- the compound results in decreased cell population proliferation, in Embryonic Structures, Testis, Spermatogonia, Cells, Cultured (PMID 20035111)
- Quercetin inhibits the reaction [the compound results in decreased cell population proliferation], in Embryonic Structures, Testis, Spermatogonia, Cells, Cultured (PMID 20035111)
- the compound results in decreased glutathione peroxidase activity, in Embryonic Structures, Testis, Cells, Cultured (PMID 20035111)
- Quercetin inhibits the reaction [the compound results in increased glutathione peroxidase activity], in Embryonic Structures, Testis, Cells, Cultured (PMID 20035111)
- the compound results in increased lipid catabolic process, in Embryonic Structures, Testis, Cells, Cultured (PMID 20035111)
- Quercetin inhibits the reaction [the compound results in increased lipid catabolic process], in Embryonic Structures, Testis, Cells, Cultured (PMID 20035111)
- the compound results in decreased male gamete generation, in Embryonic Structures, Testis, Spermatogonia, Cells, Cultured (PMID 20035111)
- Quercetin inhibits the reaction [the compound results in decreased male gamete generation], in Embryonic Structures, Testis, Spermatogonia, Cells, Cultured (PMID 20035111)
- the compound results in decreased superoxide dismutase activity, in Embryonic Structures, Testis, Cells, Cultured (PMID 20035111)
- Quercetin inhibits the reaction [the compound results in increased superoxide dismutase activity], in Embryonic Structures, Testis, Cells, Cultured (PMID 20035111)

Compound: 4-nitrophenol (MeSH C024836)
